AMPA (cpd07918) in ModelSEED biochemistry

formula CH5NO3P, charge -1, mass 110.0; SMILES [NH3+]CP(=O)([O-])[O-]; InChIKey MGRVRXRGTBOSHW-UHFFFAOYSA-M

Synonyms: (aminomethyl)phosphonate; (azaniumylmethyl)phosphonate; 1-Aminomethylphosphonic acid; AMPn; aminomethylphosphonate

KEGG C11033; MetaCyc CPD0-1074; ChEBI 133674

Formed in:
- H2O + O2 + Glyphosate => H2O2 + Glyoxalate + AMPA (rxn42586, EC 1.4.3.19)
- O2 + 2 Glyphosate => 2 Glyoxalate + 2 AMPA (rxn44737, EC 1.5.3.23)
Consumed in:
- Acetyl-CoA + AMPA => CoA + (acetamidomethyl)phosphonate (rxn43922)